Caption: Mechanisms of ADE of viral infections. (A) Enhancement on FcγR bearing cells: (1) Viruses-antibody complexes are internalized to cells after antibody Fc-region binding to FcγR on the immune cells. (2) Subversion of the immune system response by reducing Th1 cytokines IL2, TNF-α and IFN-γ, increasing Th2 cytokines IL-10, IL-6, PGE-2 and INF-α, and inhibiting STAT pathway leading to decreased levels IRF and subsequent decrease in the antiviral iNOS. (3) Increased viral replication as a result of suppression of the antiviral response. (B) Enhancement on CR-bearing cells: (1) Formation of virus-antibody complexes. (2) This complex will activate the complement pathway by binding to C1q. Following activation, C2a and C4b proteins are recruited to produce C3 convertase, which in turn hydrolyses C3, to produce C3b. (3) C3b binds to the virus and to complement receptor (CR) on CR bearing cells. (4) Cell lysis and enhanced disease pathology.
Paper: Viral-Induced Enhanced Disease Illness. Maria K. Smatti, et al. Front Microbiol. 2018;9:2991. PMC6290032, Figure 1
Pathway figure: ADE of viral infections
